Organism: Plasmodium falciparum 3D7
Source: Malaria Parasite Metabolic Pathways (MPMP)

Roles in the map and the genes that fill them:
- PF3D7_1479000: acyl-CoA synthetase
- PF3D7_0301000: acyl-CoA synthetase
- PF3D7_1253400: acyl-CoA synthetase
- PF3D7_1372400: acyl-CoA synthetase
- PF3D7_0731600: acyl-CoA synthetase
- PF3D7_0401900: acyl-CoA synthetase
- PF3D7_1200700
- PF3D7_0215300: acyl-CoA synthetase
- PF3D7_0215000: acyl-CoA synthetase
- PF3D7_0525100: acyl-CoA synthetase
- PF3D7_1238800: acyl-CoA synthetase
- PF3D7_0619500: acyl-CoA synthetase
- PF3D7_0511200
- PF3D7_0920000: elongation of fatty acids protein, putative
- PF3D7_0605900: elongation of fatty acids protein, putative
- PF3D7_0109300: fatty acid elongation protein
- PF3D7_0422000: steroid dehydrogenase, putative
- PF3D7_1135900: 3-oxo-5-alpha-steroid 4-dehydrogenase, putative
- PF3D7_1312000: malonyl CoA-acyl carrier protein transacylase precursor
- PF3D7_0208500
- PF3D7_0211400: beta-ketoacyl-ACP synthase III oxoacyl-ACP synthase FABH
- PF3D7_0922900: 3-oxoacyl-[acyl-carrier-protein] reductase
- PF3D7_1323000: beta-hydroxyacyl-ACP dehydratase
- PF3D7_0615100: enoyl-acyl carrier reductase
- PF3D7_0626300: 3-oxoacyl-acyl-carrier protein synthase I/II
- PF3D7_1351600: glycerol kinase
- PF3D7_1212500: glycerol-3-phosphate 1-O-acyltransferase
- PF3D7_1318200: glycerol-3-phosphate 1-O-acyltransferase, putative
- PF3D7_1444300: 1-acyl-sn-glycerol-3-phosphate acyltransferase, putative
- PF3D7_0805600
- PF3D7_0930500: diacylglycerol kinase, putative
- PF3D7_1471400: diacylglycerol kinase, putative
- PF3D7_1409900: cytidine diphosphate-diacylglycerol synthase
- PF3D7_0820200: phosphatidylglycerophosphate synthase
- PF3D7_0609400: mitochondrial cardiolipin synthase, putative
- PF3D7_1366800: phosphatidylserine synthase, putative
- PF3D7_0927900: phosphatidylserine decarboxylase
- PF3D7_1401800: choline kinase
- PF3D7_1124600: ethanolamine kinase
- PF3D7_1316600: CTP:phosphocholine cytidylyltransferase
- PF3D7_1347700: ethanolamine-phosphate cytidylyltransferase
- PF3D7_0628300: choline/ethanolaminephosphotransferase, putative
- PF3D7_1343000: phosphoethanolamine N-methyltransferase
- PF3D7_0624000: hexokinase
- PF3D7_0511800: inositol-3-phosphate synthase
- PF3D7_0705500
- PF3D7_1315600: CDP-diacylglycerol--inositol 3-phosphatidyltransferase phosphatidylinositol synthase
- PF3D7_0515300: phosphatidylinositol 3-kinase
- PF3D7_0509800: phosphatidylinositol 4-kinase beta
- PF3D7_0419900: phosphatidylinositol 4-kinase, putative
- PF3D7_0311300
- PF3D7_0110600: phosphatidylinositol-4-phosphate 5-kinase
- PF3D7_1415700: serine palmitoyltransferase, putative
- PF3D7_0625000: sphingomyelin synthase 1, putative
- PF3D7_0625100: sphingomyelin synthase 2, putative
- PF3D7_1406300: glycerophosphodiester phosphodiesterase
- PF3D7_1013500: phosphoinositide-specific phospholipase C
- PF3D7_1009300: AMP-binding protein, putative

Pathway name: Enzymes involved in glycerophospholipid synthesis

Category: Biochemistry > Lipid metabolism
